Possible Homo sapiens genes, matched automatically to the figure's text: TK1, ZFP36

Caption: In thymidine salvage, thymidine is transported across the cell membrane and phosphorylated by TK1 into thymidine monophosphate (TMP). The thymidine is further phosphorylated into thymidine diphosphate (TDP) and thymidine triphosphate (TTP) and then incorporated into DNA. Alternatively, using the de novo synthesis pathway, deoxyuridine monophosphate (dUMP) is converted to TMP by TS which can then be further phosphorylated and incorporated into DNA. Similarly to thymidine, [18F]-FLT is transported into the cell and phosphorylated into [18F]-FLT monophosphate ([18F]-FLTMP) and trapped by TK1. [18F]-FLTMP can be further phosphorylated into [18F]-FLT diphosphate ([18F]-FLTDP) and [18F]-FLT triphosphate ([18F]-FLTTP), however, due to the substitution of OH with 18F in the 5-prime position, [18F]-FLTTP is not incorporated into the DNA.
Paper: Limits of [18F]-FLT PET as a Biomarker of Proliferation in Oncology. Eliot T. McKinley, et al. PLoS One. 2013;8(3):e58938. PMC3598948, F1
Pathway figure: Limits of [18F]-FLT PET as a Biomarker of Proliferation in Oncology
